RUNX3 regulates YAP1-mediated transcription

Organism: Homo sapiens
Source: Reactome R-HSA-8951671

Association of RUNX3 with the TEADs:YAP1 complex inhibits loading of the TEADs:YAP1 to the CTGF promoter, thus negatively regulating transcription of the CTGF gene which encodes the Connective tissue growth factor (Yagi et al. 1999, Zhao et al. 2008, Qiao et al. 2016).
References, PMID: 18579750, 10228168, 26364597

Parent pathway: Transcriptional regulation by RUNX3

Steps in order:

Step 1: RUNX3 binds TEADs and YAP1
Inputs: RUNX3 + YAP1:TEAD1,TEAD4,(TEAD2,TEAD3)
Outputs: RUNX3:YAP1:TEAD1,TEAD4,(TEAD2,TEAD3)
Compartment: nucleoplasm
RUNX3 interacts with both YAP1 and TEAD proteins. The interaction with YAP1 involves the PY motif of RUNX3 and the WW domain of YAP1. The interaction with TEADs involves the Runt domain of RUNX3 and the DNA recognition helix of TEADs. RUNX3 was shown to directly interact with TEAD1 and TEAD4. Based on sequence similarity, it is highly probable that RUNX3 also interacts with TEAD2 and TEAD3. The interaction of RUNX3 with YAP1 and/or TEADs does not prevent formation of the YAP1:TEADs complex (Yagi et al. 1999, Qiao et al. 2015).
Where:
  YAP1:TEAD1,TEAD4,(TEAD2,TEAD3) = complex of YAP1, TEAD1,TEAD4,(TEAD2,TEAD3)
  TEAD1,TEAD4,(TEAD2,TEAD3) = any of TEAD1, TEAD4, TEAD2, TEAD3
  RUNX3:YAP1:TEAD1,TEAD4,(TEAD2,TEAD3) = complex of RUNX3, YAP1:TEAD1,TEAD4,(TEAD2,TEAD3)
References, PMID: 10228168, 26364597
Follows, from another pathway: RUNX3 translocates to the nucleus (in Regulation of RUNX3 expression and activity)
Leads to: step 2

Step 2: TEADs:YAP1 binds CTGF gene
Inputs: TEADs:YAP1 + CTGF gene (CCN2)
Outputs: TEADs:YAP1:CTGF gene
Compartment: nucleoplasm
Inhibitors (-): RUNX3:YAP1:TEAD1,TEAD4,(TEAD2,TEAD3) (active unit: RUNX3:CBFB)
The complex of YAP1 and one TEAD proteins (TEAD1, TEAD2, TEAD3 or TEAD4) binds to TEAD-binding sites in the promoter of the CTGF gene (Zhao et al. 2008). Association of RUNX3 with the TEADs:YAP1 complex inhibits loading of the TEADs:YAP1 to the CTGF promoter (Qiao et al. 2016).
Where:
  TEADs:YAP1 = any of TEAD1:YAP1, TEAD2:YAP1, TEAD3:YAP1, TEAD4:YAP1
  TEAD1:YAP1 = complex of YAP1, TEAD1
  TEAD2:YAP1 = complex of YAP1, TEAD2
  TEAD3:YAP1 = complex of YAP1, TEAD3
  TEAD4:YAP1 = complex of YAP1, TEAD4
  TEADs:YAP1:CTGF gene = complex of TEADs:YAP1, CTGF gene (CCN2)
References, PMID: 18579750, 26364597
Leads to: step 3

Step 3: Expression of CTGF
Inputs: CTGF gene (CCN2) [nucleoplasm]
Outputs: CTGF (CCN2) [extracellular region]
Positive regulators: TEAD:WWTR1(TAZ) [nucleoplasm] | TEADs:YAP1 [nucleoplasm]
The CTGF gene is transcribed to yield mRNA and the mRNA is translated to yield protein. Transcription of the CTGF gene is increased by both YAP1:TEAD and WWTR1(TAZ):TEAD transcriptional coactivator:transcription factor complexes, so that CTGF is one of the many genes whose expression is downregulated by the action of the hippo cascade (Zhang et al. 2009; Zhao et al. 2008).
Where:
  TEAD:WWTR1(TAZ) = complex of TEADs, WWTR1
  TEADs = any of TEAD1, TEAD2, TEAD3, TEAD4
References, PMID: 18579750, 20110263, 19324876, 19324877
Follows, from another pathway: Fatty acid ligands activate PPARA (in Regulation of lipid metabolism by PPARalpha); WWTR1 (TAZ) binds TEAD (in YAP1- and WWTR1 (TAZ)-stimulated gene expression); YAP1 binds TEAD1 (in YAP1- and WWTR1 (TAZ)-stimulated gene expression)

Members (8): CCN2, RUNX3, TEAD1, TEAD2, TEAD3, TEAD4, WWTR1, YAP1